cholesterol biosynthesis I (MetaCyc pathway)

52 reactions in ModelSEED biochemistry, ordered through shared intermediates.

1. NADP + Cholesterol <=> NADPH + H+ + Provitamin D3
  Cholesterol:NADP+ delta7-oxidoreductase, rxn01062; EC 1.3.1.21
2. NADP + 14-Demethyllanosterol <=> NADPH + H+ + 4,4-Dimethyl-5alpha-cholesta-8,14,24-trien-3beta-ol
  4,4-dimethyl-5a-cholesta-8,24-dien-3b-ol:NADP+ D14-oxidoreductase, rxn03911; EC 1.3.1.70
3. NADPH + H+ + 2 Farnesyldiphosphate => NADP + 2 PPi + Supraene
  squalene synthase, rxn04147; EC 2.5.1.21
4. NADPH + O2 + H+ + Supraene => H2O + NADP + Squalene 2,3-oxide
  squalene,NADPH:oxygen oxidoreductase (2,3-epoxidizing), rxn02063; EC 1.14.13.132, 1.14.99.7
5. Squalene 2,3-oxide => Lanosterol
  (S)-2,3-Epoxysqualene mutase (cyclizing, lanosterol-forming), rxn02290; EC 5.4.99.7
6. NADPH + O2 + H+ + Lanosterol => H2O + NADP + 4,4-dimethyl-14alpha-hydroxymethyl-5alpha-cholesta-8,24-dien-3beta-ol
  RXN66-303.c, rxn26892; EC 1.14.13.70
7. NADPH + O2 + H+ + 4,4-dimethyl-14alpha-hydroxymethyl-5alpha-cholesta-8,24-dien-3beta-ol => 2 H2O + NADP + 4,4-dimethyl-14alpha-formyl-5alpha-cholesta-8,24-dien-3beta-ol
  RXN66-304.c, rxn26894; EC 1.14.13.70
8. NADPH + O2 + 4,4-dimethyl-14alpha-formyl-5alpha-cholesta-8,24-dien-3beta-ol => H2O + NADP + Formate + 4,4-Dimethyl-5alpha-cholesta-8,14,24-trien-3beta-ol
  RXN66-305.c, rxn26896; EC 1.14.13.70
9. H+ + 2 Farnesyldiphosphate + NADH-P-OR-NOP <=> 2 PPi + Supraene + NAD-P-OR-NOP
  squalene synthase, rxn23431; EC 2.5.1.21
10. O2 + Supraene + Reduced flavin <=> H2O + Flavin
  unnamed reaction, rxn48558; EC 1.14.14.17
11. O2 + H+ + 14-Demethyllanosterol + NADH-P-OR-NOP <=> H2O + 4alpha-hydroxymethyl-4beta-methyl-5alpha-cholesta-8,24-dien-3beta-ol + NAD-P-OR-NOP
  RXN66-310.c, rxn26899; EC 1.14.13.72
12. O2 + H+ + 4alpha-hydroxymethyl-4beta-methyl-5alpha-cholesta-8,24-dien-3beta-ol + NADH-P-OR-NOP <=> 2 H2O + 4alpha-formyl-4beta-methyl-5alpha-cholesta-8,24-dien-3beta-ol + NAD-P-OR-NOP
  RXN66-311.c, rxn26908; EC 1.14.13.72
13. O2 + 4alpha-formyl-4beta-methyl-5alpha-cholesta-8,24-dien-3beta-ol + NADH-P-OR-NOP <=> H2O + 4alpha-Methylzymosterol-4-carboxylate + NAD-P-OR-NOP
  RXN66-312.c, rxn26917; EC 1.14.13.72
14. NADP + 4alpha-Methylzymosterol-4-carboxylate <=> NADPH + CO2 + 3-Keto-4-methylzymosterol
  R07494, rxn07325; EC 1.1.1.170
15. NADPH + H+ + 3-Keto-4-methylzymosterol <=> NADP + 4-methylzymosterol
  4alpha-methylzymosterol:NADP+ 3-oxidoreductase, rxn14019; EC 1.1.1.270; dG'0 -2.2 +/- 0.4 kcal/mol (eQuilibrator)
16. O2 + H+ + 4-methylzymosterol + NADH-P-OR-NOP <=> H2O + 4alpha-hydroxymethyl-5alpha-cholesta-8,24-dien-3beta-ol + NAD-P-OR-NOP
  RXN66-315.c, rxn26932; EC 1.14.13.72
17. O2 + H+ + 4alpha-hydroxymethyl-5alpha-cholesta-8,24-dien-3beta-ol + NADH-P-OR-NOP <=> 2 H2O + 4alpha-formyl-5alpha-cholesta-8,24-dien-3beta-ol + NAD-P-OR-NOP
  RXN66-316.c, rxn26941; EC 1.14.13.72
18. O2 + 4alpha-formyl-5alpha-cholesta-8,24-dien-3beta-ol + NADH-P-OR-NOP <=> H2O + 4alpha-carboxy-5alpha-cholesta-8,24-dien-3beta-ol + NAD-P-OR-NOP
  RXN66-317.c, rxn26950; EC 1.14.13.72
19. 4alpha-carboxy-5alpha-cholesta-8,24-dien-3beta-ol + NAD-P-OR-NOP <=> CO2 + 5alpha-cholesta-8,24-dien-3-one + NADH-P-OR-NOP
  RXN66-318.c, rxn26959; EC 1.1.1.170
20. NADPH + H+ + 5alpha-cholesta-8,24-dien-3-one <=> NADP + Zymosterol
  RXN66-319.c, rxn26965; EC 1.1.1.270
21. Zymosterol <=> 5alpha-Cholesta-7,24-dien-3beta-ol
  delta8,24-Cholestadien-3beta-ol delta7-delta8-isomerase, rxn03281; EC 5.3.3.5; dG'0 1.6 +/- 0.0 kcal/mol (openTECR)
22. NADPH + H+ + 5alpha-Cholesta-7,24-dien-3beta-ol => NADP + Lathosterol
  lanosterol D24-reductase, rxn03973; EC 1.3.1.72
23. NADH + O2 + H+ + Lathosterol => 2 H2O + NAD + Provitamin D3
  5alpha-cholest-7-en-3beta-ol, NADH:oxygen 5-oxidoreductase, rxn02371; EC 1.14.21.6
24. NADPH + O2 + H+ + 14-Demethyllanosterol => H2O + NADP + 4alpha-hydroxymethyl-4beta-methyl-5alpha-cholesta-8,24-dien-3beta-ol
  RXN66-310.c.metaexp.NADP_NADPH, rxn26900; EC 1.14.13.72
25. NADPH + O2 + H+ + 4alpha-hydroxymethyl-4beta-methyl-5alpha-cholesta-8,24-dien-3beta-ol => 2 H2O + NADP + 4alpha-formyl-4beta-methyl-5alpha-cholesta-8,24-dien-3beta-ol
  RXN66-311.c.metaexp.NADP_NADPH, rxn26909; EC 1.14.13.72
26. NADPH + O2 + 4alpha-formyl-4beta-methyl-5alpha-cholesta-8,24-dien-3beta-ol => H2O + NADP + 4alpha-Methylzymosterol-4-carboxylate
  RXN66-312.c.metaexp.NADP_NADPH, rxn26918; EC 1.14.13.72
27. 4alpha-Methylzymosterol-4-carboxylate + NAD-P-OR-NOP <=> CO2 + 3-Keto-4-methylzymosterol + NADH-P-OR-NOP
  RXN66-313.c, rxn26926; EC 1.1.1.170
28. NAD + 4alpha-Methylzymosterol-4-carboxylate <=> NADH + CO2 + 3-Keto-4-methylzymosterol
  RXN66-313.c.metaexp.NAD_NADH, rxn26927; EC 1.1.1.170
29. NADH + H+ + 2 Farnesyldiphosphate => NAD + 2 PPi + Supraene
  squalene synthase, rxn37182; EC 2.5.1.21
30. NADH + O2 + H+ + 14-Demethyllanosterol => H2O + NAD + 4alpha-hydroxymethyl-4beta-methyl-5alpha-cholesta-8,24-dien-3beta-ol
  RXN66-310.c.metaexp.NAD_NADH, rxn37505; EC 1.14.13.72
31. NADH + O2 + H+ + 4alpha-hydroxymethyl-4beta-methyl-5alpha-cholesta-8,24-dien-3beta-ol => 2 H2O + NAD + 4alpha-formyl-4beta-methyl-5alpha-cholesta-8,24-dien-3beta-ol
  RXN66-311.c.metaexp.NAD_NADH, rxn37510; EC 1.14.13.72
32. NADH + O2 + 4alpha-formyl-4beta-methyl-5alpha-cholesta-8,24-dien-3beta-ol => H2O + NAD + 4alpha-Methylzymosterol-4-carboxylate
  RXN66-312-(NAD), rxn31038; EC 1.14.13.72
33. O2 + 2 H+ + 14-Demethyllanosterol + 2 FERROCYTOCHROME-B5 <=> H2O + 4alpha-hydroxymethyl-4beta-methyl-5alpha-cholesta-8,24-dien-3beta-ol + 2 FERRICYTOCHROME-B5
  4,4-dimethylzymosterol 4-hydroxylase, rxn47322
34. O2 + 2 H+ + 4alpha-hydroxymethyl-4beta-methyl-5alpha-cholesta-8,24-dien-3beta-ol + 2 FERROCYTOCHROME-B5 <=> 2 H2O + 4alpha-formyl-4beta-methyl-5alpha-cholesta-8,24-dien-3beta-ol + 2 FERRICYTOCHROME-B5
  4alpha-hydroxymethyl-4beta-methyl-5alpha-cholesta-8,24-dien-3beta-ol dehydrogenase, rxn47706
35. O2 + H+ + 4alpha-formyl-4beta-methyl-5alpha-cholesta-8,24-dien-3beta-ol + 2 FERROCYTOCHROME-B5 <=> H2O + 4alpha-Methylzymosterol-4-carboxylate + 2 FERRICYTOCHROME-B5
  4alpha-formyl-4beta-methyl-5alpha-cholesta-8,24-dien-3beta-ol 4-hydroxylase, rxn43309
36. NADPH + O2 + H+ + Lathosterol => 2 H2O + NADP + Provitamin D3
  5alpha-cholest-7-en-3beta-ol, NADPH:oxygen 5-oxidoreductase, rxn04993; EC 1.14.21.6
37. O2 + H+ + Lathosterol + NADH-P-OR-NOP <=> 2 H2O + Provitamin D3 + NAD-P-OR-NOP
  delta7-sterol-C5(6)-desaturase, rxn17125; EC 1.14.21.6
38. NADPH + O2 + H+ + 4-methylzymosterol => H2O + NADP + 4alpha-hydroxymethyl-5alpha-cholesta-8,24-dien-3beta-ol
  RXN66-315.c.metaexp.NADP_NADPH, rxn26933; EC 1.14.13.72
39. NADPH + O2 + H+ + 4alpha-hydroxymethyl-5alpha-cholesta-8,24-dien-3beta-ol => 2 H2O + NADP + 4alpha-formyl-5alpha-cholesta-8,24-dien-3beta-ol
  RXN66-316.c.metaexp.NADP_NADPH, rxn26942; EC 1.14.13.72
40. NADPH + O2 + 4alpha-formyl-5alpha-cholesta-8,24-dien-3beta-ol => H2O + NADP + 4alpha-carboxy-5alpha-cholesta-8,24-dien-3beta-ol
  RXN66-317.c.metaexp.NADP_NADPH, rxn26951; EC 1.14.13.72
41. NADP + 4alpha-carboxy-5alpha-cholesta-8,24-dien-3beta-ol <=> NADPH + CO2 + 5alpha-cholesta-8,24-dien-3-one
  RXN66-318.c.metaexp.NADP_NADPH, rxn26960; EC 1.1.1.170
42. NAD + 4alpha-carboxy-5alpha-cholesta-8,24-dien-3beta-ol <=> NADH + CO2 + 5alpha-cholesta-8,24-dien-3-one
  RXN66-318.c.metaexp.NAD_NADH, rxn26961; EC 1.1.1.170
43. NADH + O2 + 4alpha-formyl-5alpha-cholesta-8,24-dien-3beta-ol => H2O + NAD + 4alpha-carboxy-5alpha-cholesta-8,24-dien-3beta-ol
  RXN66-317-(NAD), rxn31044; EC 1.14.13.72
44. NADH + O2 + H+ + 4-methylzymosterol => H2O + NAD + 4alpha-hydroxymethyl-5alpha-cholesta-8,24-dien-3beta-ol
  RXN66-315.c.metaexp.NAD_NADH, rxn37522; EC 1.14.13.72
45. NADH + O2 + H+ + 4alpha-hydroxymethyl-5alpha-cholesta-8,24-dien-3beta-ol => 2 H2O + NAD + 4alpha-formyl-5alpha-cholesta-8,24-dien-3beta-ol
  RXN66-316.c.metaexp.NAD_NADH, rxn37527; EC 1.14.13.72
46. O2 + H+ + 4alpha-formyl-5alpha-cholesta-8,24-dien-3beta-ol + 2 FERROCYTOCHROME-B5 <=> H2O + 4alpha-carboxy-5alpha-cholesta-8,24-dien-3beta-ol + 2 FERRICYTOCHROME-B5
  4alpha-formyl-5alpha-cholesta-8,24-dien-3beta-ol 4-hydroxylase, rxn44338
47. O2 + Reduced flavin + 4,4-dimethyl-14alpha-formyl-5alpha-cholesta-8,24-dien-3beta-ol <=> H2O + Formate + 2 H+ + 4,4-Dimethyl-5alpha-cholesta-8,14,24-trien-3beta-ol + Flavin
  14-oxolanosterol deformylase, rxn41727
48. O2 + 2 H+ + 4alpha-hydroxymethyl-5alpha-cholesta-8,24-dien-3beta-ol + 2 FERROCYTOCHROME-B5 <=> 2 H2O + 4alpha-formyl-5alpha-cholesta-8,24-dien-3beta-ol + 2 FERRICYTOCHROME-B5
  4alpha-hydroxymethyl-5alpha-cholesta-8,24-dien-3beta-ol dehydrogenase, rxn44733
49. O2 + Lanosterol + Reduced flavin <=> H2O + H+ + Flavin + 4,4-dimethyl-14alpha-hydroxymethyl-5alpha-cholesta-8,24-dien-3beta-ol
  lanosterol 14-hydroxylase, rxn45166
50. O2 + Reduced flavin + 4,4-dimethyl-14alpha-hydroxymethyl-5alpha-cholesta-8,24-dien-3beta-ol <=> 2 H2O + H+ + Flavin + 4,4-dimethyl-14alpha-formyl-5alpha-cholesta-8,24-dien-3beta-ol
  14-hydroxylanosterol 14-dehydrogenase, rxn47466
51. O2 + 2 H+ + Lathosterol + 2 FERROCYTOCHROME-B5 <=> 2 H2O + Provitamin D3 + 2 FERRICYTOCHROME-B5
  unnamed reaction, rxn45763
52. O2 + 2 H+ + 4-methylzymosterol + 2 FERROCYTOCHROME-B5 <=> H2O + 4alpha-hydroxymethyl-5alpha-cholesta-8,24-dien-3beta-ol + 2 FERRICYTOCHROME-B5
  4alpha-methyl-zymosterol 4-hydroxylase, rxn47112

Classes: Sterol Biosynthesis; Fatty Acid and Lipid Biosynthesis

Contained in: superpathway of cholesterol biosynthesis

Contains: epoxysqualene biosynthesis; lanosterol biosynthesis